Fgf22
Organism: Mus musculus
Protein name: Fibroblast growth factor 22

Receptors in cell-cell communication lists:
Fgfr2 (Fibroblast growth factor receptor 2): listed by Baccin 2020, Cain 2020, CellChatDB v2, CellTalkDB, ConnectomeDB2025, LIANA mouse consensus, NicheNet v1, Skelly 2018; FGF signalling; secreted signaling; inferred from the human pair; GrowthFactor; other ligand; curators' verdict: not expressed; PMID 4393358, 16597617, 12591959
Fgfr1 (Fibroblast growth factor receptor 1): listed by CellTalkDB, ConnectomeDB2025, LIANA mouse consensus, NicheNet v1; inferred from the human pair; predicted; PMID 23403721, 16597617
Fgfrl1 (Fibroblast growth factor receptor-like 1): listed by ConnectomeDB2025, LIANA mouse consensus, NicheNet v1; inferred from the human pair; predicted; PMID 19920134
E9QK53: listed by OmniPath ligrecextra; stimulation; PMID 12591959, 25772309, 8663044, 23331499, 16597617
Pik3cb (Phosphatidylinositol 4,5-bisphosphate 3-kinase catalytic subunit beta isoform): listed by NicheNet v1; predicted